A KEGG ortholog group

[Reactions catalysed]
all-trans-Heptaprenyl diphosphate <=> Tetraprenyl-beta-curcumene + Diphosphate (R10009)

[Functional classification]
KEGG Orthology (KO) > Not Included in Pathway or Brite > Unclassified: metabolism > Enzymes with EC numbers
Enzymes > 4. Lyases > 4.2  Carbon-oxygen lyases > 4.2.3  Acting on phosphates > 4.2.3.130  this ortholog

The ortholog described above: tetraprenyl-beta-curcumene synthase
KEGG ortholog K16188
Symbol: ytpB
EC: 4.2.3.130

[Genes in model organisms]
Bacillus subtilis subsp. subtilis 168: ytpB

[References]
Sato T et al. Sesquarterpenes (C35 terpenes) biosynthesized via the cyclization of a linear C35 isoprenoid by a tetraprenyl-beta-curcumene synthase and a tetraprenyl-beta-curcumene cyclase: identification of a new terpene cyclase. J Am Chem Soc 133:9734-7 (2011) doi:10.1021/ja203779h
